Curated chemical-gene interactions, Comparative Toxicogenomics Database
Organism: Didelphidae

Interactions in context:
- the compound inhibits the reaction [15-deoxyprostaglandin J2 results in increased activity of CASP3 protein] (PMID 19167456)

Compound: aspartyl-glutamyl-valyl-aspartal (MeSH C108637)
